Organism: Homo sapiens

Regulation collected from pathway and interaction resources:
- FOXP3 (Forkhead box protein P3) regulates transcription of [this gene product] [HTRIdb; PMID 20554955]

Intercellular roles and location: cell surface, receptor, transmembrane

Target: TAS2R4
Identifier: Q9NYW5
Protein name: Taste receptor type 2 member 4